Reaction: C120 Medium chain length Polyhydroxyalkanoate [side 1] = C120 Medium chain length Polyhydroxyalkanoate [side 2]
Mass and charge balanced. Transport between compartments.

The same reaction in each source database:
- BiGG: C120 Medium chain length Polyhydroxyalkanoate [model boundary] = C120 Medium chain length Polyhydroxyalkanoate [cytosol]

Names: C120aPHA demand

Source identifiers: BiGG DM_C120aPHA_c
MetaNetX MNXR155867
